Possible Homo sapiens genes, matched automatically to the figure's text: MTOR, TSC2, PROC, RAC1, BCR, CD19, CDC37, PTEN, BAD, MYB

Caption: A. KEGG Pathway (PI3K-Akt signaling pathway, map04151). Permission to reproduce this image was granted by Kanehisa Laboratories. (Source: The pathway map was generated using the KEGG pathway database. The image is reproduced with permission from Kanehisa Laboratories [50], [52]. B. Targeted genes Enrichment analysis: Clustering between pathways. C. Enrichment analysis of targeted genes: Network analysis
Paper: Unravelling the multi-target mechanism of methoxylated flavonoids in Parkinson's disease: Insights from network pharmacology and molecular dynamics. Chetan Ashok, et al. Toxicol Rep. 2026 Jun;16(NA). PMC13091021, F9
Pathway figure: Unravelling the multi-target mechanism of methoxylated flavonoids in Parkinson's disease: Insights from network pharmacology and molecular dynamics
